Type: protein
Organism: Homo sapiens

Curated causal relations that act on it:
PCDHA10 (Protocadherin alpha-10) up-regulates the activity of [this protein] by binding.
  Evidence (PMID 16697637; Homo sapiens, central nervous system): The clustered protocadherins comprise the largest subfamily of the cadherin superfamily and are predominantly expressed in the nervous system. Pcdh-alpha proteins interact with beta1-integrin to promote cell adhesion. They also form oligomers with Pcdh-gamma proteins at the same membrane sites.

PCDHA2 (Protocadherin alpha-2) up-regulates the activity of [this protein] by binding.
  Evidence (PMID 16697637; Homo sapiens, central nervous system): The clustered protocadherins comprise the largest subfamily of the cadherin superfamily and are predominantly expressed in the nervous system. Pcdh-alpha proteins interact with beta1-integrin to promote cell adhesion. They also form oligomers with Pcdh-gamma proteins at the same membrane sites.

Regulated entity: PCDHGA7
Identifier: Q9Y5G6
Protein name: Protocadherin gamma-A7